# CEN complex

Organism: Homo sapiens
Source: CORUM
Cell line: HeLa cells
Purification: anti bait coimmunoprecipitation; chromatin immunoprecipitation assay
Reference: PMID 15009096

Two other subunits of the complex were found in the analysis, which have not been further characterized: unknown protein (40kD) and a protein similar to Riken cDNA 2610510J17.

Subunits (37):
- BMI1 (BMI1 proto-oncogene, polycomb ring finger): Polycomb complex protein BMI-1
- CBX3 (chromobox 3): Chromobox protein homolog 3
- CBX8 (chromobox 8): Chromobox protein homolog 8
- CENPA (centromere protein A): Histone H3-like centromeric protein A
- CENPB (centromere protein B): Major centromere autoantigen B
- CENPC (centromere protein C): Centromere protein C
- CENPH (centromere protein H): Centromere protein H
- CENPI (centromere protein I): Centromere protein I
- CENPK (centromere protein K): Centromere protein K
- CENPL (centromere protein L): Centromere protein L
- CENPM (centromere protein M): Centromere protein M
- CENPO (centromere protein O): Centromere protein O
- CENPU (centromere protein U): Centromere protein U
- COBLL1 (cordon-bleu WH2 repeat protein like 1): Cordon-bleu protein-like 1
- CUL4A (cullin 4A): Cullin-4A
- DDB1 (damage specific DNA binding protein 1): DNA damage-binding protein 1
- DHX38 (DEAH-box helicase 38): Pre-mRNA-splicing factor ATP-dependent RNA helicase PRP16
- FBL (fibrillarin rRNA 2'-O-methyltransferase): rRNA 2'-O-methyltransferase fibrillarin
- HSPA5 (heat shock protein family A (Hsp70) member 5): Endoplasmic reticulum chaperone BiP
- HSPA8 (heat shock protein family A (Hsp70) member 8): Heat shock cognate 71 kDa protein
- KIF23 (kinesin family member 23): Kinesin-like protein KIF23
- NUP93 (nucleoporin 93): Nuclear pore complex protein Nup93
- PLPPR3 (phospholipid phosphatase related 3): Phospholipid phosphatase-related protein type 3
- RACGAP1 (Rac GTPase activating protein 1): Rac GTPase-activating protein 1
- RING1 (ring finger protein 1): E3 ubiquitin-protein ligase RING1
- RNF2 (ring finger protein 2): E3 ubiquitin-protein ligase RING2
- RSF1 (remodeling and spacing factor 1): Remodeling and spacing factor 1
- SHCBP1 (SHC binding and spindle associated 1): SHC SH2 domain-binding protein 1
- SMARCA5 (SNF2 related chromatin remodeling ATPase 5): SWI/SNF-related matrix-associated actin-dependent regulator of chromatin subfamily A member 5
- SRRT (serrate, RNA effector molecule): Serrate RNA effector molecule homolog
- SSRP1 (structure specific recognition protein 1): FACT complex subunit SSRP1
- SUPT16H (SPT16 homolog, facilitates chromatin remodeling subunit): FACT complex subunit SPT16
- VIRMA (vir like m6A methyltransferase associated): Protein virilizer homolog
- WDR11 (WD repeat domain 11): WD repeat-containing protein 11
- WTAP (WT1 associated protein): Pre-mRNA-splicing regulator WTAP
- ZC3H13 (zinc finger CCCH-type containing 13): Zinc finger CCCH domain-containing protein 13
- ZFP91 (ZFP91 zinc finger protein, atypical E3 ubiquitin ligase): E3 ubiquitin-protein ligase ZFP91

Synonyms: centromer chromatin complex; interphase centromere complex; ICEN complex
Functions: mitotic cell cycle; chromosome; centrosome cycle; spindle assembly; kinetochore assembly
